Pathway: (R)-pantothenate biosynthesis
Organism: Chloroherpeton thalassium (strain ATCC 35110 / GB-78)

Class: Cofactor biosynthesis

Sub-pathway: beta-alanine from L-aspartate
Step 1 of 1: Aspartate 1-decarboxylase, gene panD (Ctha_1794), UniProt B3QTQ3, EC 4.1.1.11
  L-aspartate + H(+) = beta-alanine + CO2 [RHEA:19497]
  Cofactors: pyruvate
  Location: Cytoplasm
  Evidence for the pathway: by sequence model

Sub-pathway: (R)-pantothenate from (R)-pantoate and beta-alanine
Step 1 of 1: Pantothenate synthetase, gene panC (Ctha_0033), UniProt B3QSB4, EC 6.3.2.1
  (R)-pantoate + beta-alanine + ATP = (R)-pantothenate + AMP + diphosphate + H(+) [RHEA:10912]
  Location: Cytoplasm
  Evidence for the pathway: by sequence model
